Pathway figure: Elementary flux patterns in a condensed model of the TCA cycle and adjacent reactions
Paper: Can the whole be less than the sum of its parts? Pathway analysis in genome-scale metabolic networks using elementary flux patterns. Christoph Kaleta, et al. Genome Res. 2009 Oct;19(10):1872-1883. PMC2765277, Figure 2

Caption: Elementary flux patterns in a condensed model of the TCA cycle and adjacent reactions. (A) Model of the entire network. The TCA cycle is chosen as a subsystem (dark reactions). (B–D) Elementary flux patterns of the system are indicated by thick black arrows. The associated pathway through the entire system is indicated by thick gray arrows. The thickness of the arrows corresponds to the relative flux through each reaction. (E) Alternative pathway through the entire system using the same reactions of the flux pattern depicted in C. While the pathway in C corresponds to the glyoxylate cycle that can be used for growth on fatty acids, E corresponds to the phosphoenolpyruvate-glyoxylate cycle used as a catabolic pathway during growth on low glucose concentrations (). A list of abbreviations can be found in Supplemental material S2.
